dipeptidyl peptidase 9
Class: enzyme
Family: S9: Prolyl oligopeptidase
Genes: human DPP9; mouse Dpp9; rat Dpp9

Ligands:
- Approved drug: teneligliptin (inhibitor, inhibition; pIC50 6.3; human; PMID 22959556)
- Approved drug: vildagliptin (inhibitor, inhibition; pIC50 6.6; human; PMID 35760756)
- 1G244 (inhibitor, inhibition, selective; pIC50 7.3; human; PMID 19439267)
- ICeD-2 (inhibitor, inhibition; pIC50 9.1; human; PMID 36044633)
- compound 24dd [PMID: 20684603] (inhibitor, inhibition; pKi 6.7; human; PMID 20684603)
- compound 42 [PMID: 37721854] (inhibitor, inhibition, selective; pIC50 8.5; human; PMID 37721854)
- compound 9 [PMID: 20718420] (inhibitor, inhibition; pIC50 5.6; human; PMID 20718420)
- talabostat (inhibitor, inhibition; pKi 9.1; human; PMID 18783201)
- tominostat (inhibitor, inhibition; pIC50 6.6; human; PMID 21711053)